ILC2
Organism: Homo sapiens
Source: CellTypist, cell subtype

Members (6):
FSTL4, GATA3, HPGDS, KLRG1, SYCP1, TRBV11-1